Automatic matches of the figure's words to Homo sapiens gene names (unchecked): SEMA4D, ARG1, CXCR2, CCL2, CCR2, HDC

Caption: Combinations of MDSC-targeted compounds and ICB. A. SX-682, the Sema4D mAb and VPA inhibit the MDSC recruitment pathway; B. HDC promotes the MDSC differentiation pathway; C. The TRAILR2 agonistic antibody promotes the MDSC elimination pathway; D. Phenformin and DMBG inhibit the L-arginine elimination pathway mediated by MDSCs; E. Indoximod, epacadostat, and navoximod inhibit the IDO pathway in MDSCs; F. Entinostat and inhibitors of PI3Kδ and γ inhibit the ROS and RNS pathways in MDSCs.
Paper: Targeting myeloid-derived suppressor cells for cancer therapy. Hongchao Tang, et al. Cancer Biol Med. 2021 Nov 15;18(4):992-1009. PMC8610166, F2
Pathway figure: Targeting myeloid-derived suppressor cells for cancer therapy
